A KEGG ortholog group

## Pathways
* cAMP signaling pathway (map04024)
* Hedgehog signaling pathway (map04340)
* Pathways in cancer (map05200)
* Basal cell carcinoma (map05217)

Name of this ortholog: hedgehog interacting protein
KEGG ortholog K06231
Symbol: HHIP

## Genes in model organisms
* Homo sapiens (human): HHIP
* Mus musculus (house mouse): Hhip
* Rattus norvegicus (rat): Hhip
* Danio rerio (zebrafish): hhip

## Cross-references
* GO: 0097108

## References
* Bak M et al. The human hedgehog-interacting protein gene: structure and chromosome mapping to 4q31.21-->q31.3. Cytogenet Cell Genet 92:300-3 (2001) doi:10.1159/000056918
